Reaction: 2-Hydroxybutyrate <-> 2-Hydroxybutyrate (SABIO-RK)

Mus musculus: enzyme, Slc16a1 (P53986). Source: The kinetics, substrate and inhibitor specificity of the lactate transporter of Ehrlich-Lettre tumour cells studied with the intracellular pH indicator BCECF (PMID 7818477).
  - 2-Hydroxybutyrate => 2-Hydroxybutyrate; tissue Ehrlich ascites tumor cell; pH 7.4, 25 °C; concentration(2-Hydroxybutyrate) 0.0005 to 0.01 M, Km(2-Hydroxybutyrate) 0.00262 ± 0.00019 M, rate const. 0.0009 ± 6.667e-05 s^-1, Vmax 0.000265 ± 2.233e-05 M s^-1
Rattus norvegicus: enzyme, Slc16a1 (P53987). Source: The kinetics, substrate, and inhibitor specificity of the monocarboxylate (lactate) transporter of rat liver cells determined using the fluorescent intracellular pH indicator, 2',7'-bis(carboxyethyl)-5(6)-carboxyfluorescein (PMID 8557697).
  - 2-Hydroxybutyrate => 2-Hydroxybutyrate; tissue hepatocyte; rate law Michaelis-Menten; pH 7.4, 25 °C; Km(2-Hydroxybutyrate) 0.00329 ± 0.00127 M, Vmax 0.0002083 ± 1e-05 M s^-1